Organism: Arabidopsis thaliana
Category: Metabolite Pathway / Metabolic

## Summary
Purine nucleotides are eventually degraded to ammonia and carbon dioxide. This pathway begins in the peroxisome and follows the degradation a urate intermediate to S-ureidoglycolate. The last two steps take place in the endoplasmic reticulum. First, uricase converts urate into 5-hydroxyisourate. Steps two and three are catalyzed by the bifunctional enzyme S-allantoin synthase: the conversion of 5-hydroxyisourate into 5-hydroxy-2-oxo-4-ureido-2,5-dihydro-1H-imidazole-5-carboxylate (OHCU) and the conversion of OHCU into S-allantoin. Fourth, allantoinase requires zinc ion as a cofactor to catalyze the conversion of S-allantoin into allantoate. Next allantoate must be transported out of the peroxisome and into the endoplasmic reticulum. Fifth, allantoate amidohydrolase catalyzes the conversion of allantoate into S-ureidoglycine. This enzyme is a homodimer and requires manganese ion as a cofactor. Sixth, ureidoglycine aminohydrolase requires a manganese ion as a cofactor to catalyze the conversion of S-ureidoglycine into S-ureidoglycolate.

## Reactions and transport
1. Oxygen + Water + Uric acid => 5-Hydroxyisourate + Hydrogen peroxide; enzyme: uricase (AT2G26230); EC 1.7.3.3; in Peroxisome
2. 5-Hydroxyisourate + Water => Hydrogen Ion + 5-hydroxy-2-oxo-4-ureido-2,5-dihydro-1H-imidazole-5-carboxylate; enzyme: S-allantoin synthase (TTL); EC 3.5.2.17; in Peroxisome
3. Hydrogen Ion + 5-hydroxy-2-oxo-4-ureido-2,5-dihydro-1H-imidazole-5-carboxylate => Carbon dioxide + Allantoin; enzyme: S-allantoin synthase (TTL); EC 4.1.1.97; in Peroxisome
4. Water + Allantoin => Hydrogen Ion + Allantoic acid; enzyme: allantoinase (ALN); EC 3.5.2.5; in Peroxisome
5. Transport: Allantoic acid [Peroxisome] => Allantoic acid [Cytosol]; transporter: allantoate transporter (peroxisome) (?)
6. Transport: Allantoic acid [Cytosol] => Allantoic acid [Endoplasmic Reticulum]; transporter: allantoate transporter (ER) (?)
7. Allantoic acid + Water + 2 Hydrogen Ion => Ammonium + Carbon dioxide + S-ureidoglycine; enzyme: allantoate amidohydrolase (AAH); EC 3.5.3.9; in Endoplasmic Reticulum
8. S-ureidoglycine + Water => Ammonium + (S)-Ureidoglycolic acid; enzyme: ureidoglycine aminohydrolase (UGLYAH); EC 3.5.3.26; in Endoplasmic Reticulum

## Linked pathways
purine nucleotides degradation via Uric acid

## Proteins
ureidoglycine aminohydrolase (UGLYAH, Q680J5); allantoate amidohydrolase (AAH, O49434); allantoate transporter (ER) (?, Z0Z000); allantoate transporter (peroxisome) (?, Z0Z000); uricase (AT2G26230, O04420); allantoinase (ALN, Q94AP0); S-allantoin synthase (TTL, Q9LVM5)

## Metabolites
(S)-Ureidoglycolic acid; 5-Hydroxyisourate; 5-hydroxy-2-oxo-4-ureido-2,5-dihydro-1H-imidazole-5-carboxylate; Allantoic acid; Allantoin; Ammonium; Carbon dioxide; Hydrogen Ion; Hydrogen peroxide; Oxygen; S-ureidoglycine; Uric acid; Water

## References
PMID 20511299, PMID 14976234, PMID 16496096, PMID 22493446, PMID 10617197, PMID 27862469, PMID 14593172, PMID 15319482, PMID 10718197

Pathway: Urate Degradation to Ureidoglycolate (SMP0012053, PW012915)